GPI (Homo sapiens): relations recorded in PhosphoSitePlus

GPI has its phosphorylation controlled by CSNK2A1 [PMID 11004567, 15637053].